MNXR109263: reaction in the MetaNetX namespace

Reaction: myoglobin (MNXM12311) = heme b (MNXM249) + globin (MNXM90829)
Not balanced or not checked.
Compounds:
- myoglobin (MNXM12311; chebi:7044)
- heme b (MNXM249; chebi:60344), C34H30FeN4O4, charge -2, SMILES C=CC1=C(C)C2=CC3=C(C=C)C(C)=C4C=C5C(C)=C(CCC(=O)[O-])C6=[N+]5[Fe-2]5(N7C(=CC1=[N+]25)C(C)=C(CCC(=O)[O-])C7=C6)N43
- globin (MNXM90829; chebi:5386)

The same reaction in each source database:
- KEGG R04977: Myoglobin <=> Globin + Heme
